# MAP3K3 (mitogen-activated protein kinase kinase kinase 3)

Organism: Homo sapiens
Source: iPTMnet

Substrates (phosphorylation sites) (3):
- MAP2K3 (mitogen-activated protein kinase kinase 3): S218 (SIGNOR); PMID 9162092
- MAP3K3 (mitogen-activated protein kinase kinase kinase 3): S526 (HPRD); S557 (HPRD); S526 (SIGNOR); PMID 16407301
- RCAN1 (regulator of calcineurin 1): S167 (SIGNOR); PMID 12809556, 16126726
